Pathway figure: Janus kinase (JAK)/signal transducer and activator of transcription (STAT) signaling pathway
Paper: Role of the JAK/STAT Pathway in Cervical Cancer: Its Relationship with HPV E6/E7 Oncoproteins. Adriana Gutiérrez-Hoya, et al. Cells. 2020 Oct;9(10):2297. PMC7602614, F1
Automatic matches of the figure's words to Homo sapiens gene names (unchecked): CISH, JAK1, JAK2, JAK3, TYK2, STAT1, STAT5A, STAT6, STAT2, STAT3, STAT4, STAT5B

Caption: The Janus kinase (JAK)/signal transducer and activator of transcription (STAT) signaling pathway. Membrane cytokine receptors have cytoplasmic tails in which inactive JAKs associate constitutively. The interaction of cytokines or growth factors with their receptors (type I and II) induces dimerization/oligomerization of these receptors. It should be mentioned that some cytokine receptors, such as GHR and EpoR, show pre-formed dimers. In both cases, the interaction between the cytokine and its receptor induces a conformational change in the cytoplasmic domain. This interaction results in the juxtaposition of JAKs, leading to their autophosphorylation or transphosphorylation by other JAKs or other families of tyrosine kinases. The activated JAKs then phosphorylate the receptor’s cytoplasmic tails on tyrosine residues, creating sites that allow the binding of other signaling molecules that contain an SH2 domain (such as STAT proteins). Cytoplasmic STATs then bind to phosphorylated receptors, becoming substrates for JAKs, which phosphorylate STATs on highly conserved tyrosine residues. After their phosphorylation, STATs form homodimers or heterodimers that are capable of translocating to the nucleus and activating gene transcription. The JAK/STAT pathway is negatively regulated by the suppressors of cytokine signaling (SOCS), as well as by the protein inhibitor of activated STAT (PIAS) and protein tyrosine phosphatases (PTPs).
